Hypothetical Related to Dihydroorotate dehydrogenase

Functional roles, each with the reactions it catalyses.

Dihydroorotate dehydrogenase (EC 1.3.3.1)
  rxn08335: S-Dihydroorotate + Ubiquinone-8 => Orotate + Ubiquinol-8
  rxn08336: S-Dihydroorotate + Menaquinone 8 <=> Orotate + Menaquinol 8

Class: Clustering-based subsystems > Hypothetical Related to Dihydroorate Dehydrogenase